EC 2.4.2.40: zeatin O-beta-D-xylosyltransferase (BRENDA)
Reaction: UDP-D-xylose + zeatin = UDP + O-beta-D-xylosylzeatin
Class: Transferases > Glycosyltransferases > Pentosyltransferases
Synonyms: uridine diphosphoxylose-zeatin xylosyltransferase, xylosyltransferase, uridine diphosphoxylose-zeatin, zeatin O-xylosyltransferase
KEGG pathways: Biosynthesis of secondary metabolites; Zeatin biosynthesis

Protein:
- Phaseolus vulgaris, no activity in Phaseolus lunatus, Phaseolus vulgaris x Phaseolus coccineus [Martin 2000, Turner 1987, Martin 1993]
- cv. Great Northern; Phaseolus vulgaris [Turner 1987, Martin 1993, Martin 1997]
- ZOX1 (P56725) (ZOX1 (P56725): gene ZOX1; ZOX1 (P56725): cv. Great Northern); Phaseolus vulgaris [Martin 1999]

Reaction and mechanism:
- UDP-D-xylose + zeatin = UDP + O-beta-D-xylosylzeatin (localisation of site determining the substrate specificity for the UDP-sugar donors); Phaseolus vulgaris [Martin 2000]

Natural substrates and products:
- UDP-D-xylose + trans-zeatin -> ? (may be involved in the nuclear-cytoplasmic transport of cytokinins and related molecules or possibly, with chromatin of rapidly dividing cells); Phaseolus vulgaris, Phaseolus vulgaris x Phaseolus coccineus [Martin 1993]

Substrates and products:
- UDP-D-xylose + dihydrozeatin -> UDP + O-beta-D-xylosyldihydrozeatin; Phaseolus vulgaris [Martin 2000, Turner 1987]
- UDP-D-xylose + zeatin -> UDP + O-beta-D-xylosylzeatin; Phaseolus vulgaris [Martin 1997]
- UDP-D-xylose + zeatin -> UDP + O-beta-D-xylosylzeatin (absolutely specific for UDP-D-xylose); Phaseolus vulgaris [Martin 2000, Turner 1987, Martin 1999]
- UDP-D-xylose + zeatin -> UDP + O-beta-D-xylosylzeatin (cis-zeatin and ribosylzeatin are no substrates); Phaseolus vulgaris [Turner 1987]
- UDP-D-xylose + zeatin -> UDP + O-beta-D-xylosylzeatin (substrate specificity); Phaseolus vulgaris [Martin 2000]
- UDP-D-xylose + zeatin -> UDP + O-beta-D-xylosylzeatin (trans-zeatin); Phaseolus vulgaris, Phaseolus vulgaris x Phaseolus coccineus [Turner 1987, Martin 1993]

Inhibitors (-):
- UDP-glucose; Phaseolus vulgaris [Martin 2000]

KM:
- 0.002 mM for trans-zeatin; Phaseolus vulgaris [Turner 1987]
- 0.003 mM for UDP-xylose; Phaseolus vulgaris [Turner 1987]
- 0.01 mM for dihydrozeatin; Phaseolus vulgaris [Turner 1987]

Specific activity:
- 0.0049 µmol/min/mg; Phaseolus vulgaris [Turner 1987]

Localisation:
- cytosol; Phaseolus vulgaris, Phaseolus vulgaris x Phaseolus coccineus [Turner 1987, Martin 1993, Martin 1997]
- nucleus; Phaseolus vulgaris, Phaseolus vulgaris x Phaseolus coccineus [Martin 1993, Martin 1997]

Source tissue:
- no activity in vegetative tissues, activity is apparent only in reproductive tissue, endosperm callus represents a unique form inbetween; Phaseolus vulgaris, Phaseolus vulgaris x Phaseolus coccineus [Martin 1993, Martin 1999]
- very low expression level in vegetative tissues; Phaseolus vulgaris [Martin 1999]
- cotyledon; Phaseolus vulgaris, Phaseolus vulgaris x Phaseolus coccineus [Martin 1993]
- embryo (immature); Phaseolus vulgaris [Turner 1987]
- endosperm; Phaseolus vulgaris [Martin 1993, Martin 1997]
- endosperm (callus); Phaseolus vulgaris x Phaseolus coccineus [Martin 1993]
- seed; Phaseolus vulgaris [Martin 1997]
- seed (immature); Phaseolus vulgaris [Martin 1993, Martin 1999]

Variants:
- construction of chimeric recombinant enzyme mutants, exchange of the C-terminus with zeatin O-beta-D-glucosyltransferase, EC 2.4.1.203, gene ZOG1, determination of the site determining the substrate specificity; Phaseolus vulgaris [Martin 2000]
- construction of transgenic tobacco plants via Agrobacterium tumefaciens infection, functional expression under control of the CaMV35S promotor in seedlings and leaves, transgenic plants are more sensitive to auxin than wild-type plants, phenotypic alterations are leaf chlorosis, restriction of root elongation and eventual cessation of growth; Phaseolus vulgaris [Martin 1997]

Subunits:
- monomer (1 * 50000, SDS-PAGE); Phaseolus vulgaris [Martin 1997]

Molecular weight:
- an inactive form of MW about 70 kDa is detected by immunostaining in vegetative tissue prior to posttranslational processing of the protein; Phaseolus vulgaris [Martin 1997]
- 50000 Da; Phaseolus vulgaris [Martin 1997]
- 50000 Da (gel filtration); Phaseolus vulgaris [Turner 1987]
- 51000 Da (DNA sequence determination); Phaseolus vulgaris [Martin 1999]

pH optimum:
- 8 (assay at); Phaseolus vulgaris [Martin 2000]
- 8-8.5; Phaseolus vulgaris [Turner 1987]

Temperature optimum:
- 25 °C (assay at); Phaseolus vulgaris [Turner 1987]
- 27 °C (assay at); Phaseolus vulgaris [Martin 1997, Martin 1999]

Cloning:
- expression in Escherichia coli and in Spodoptera frugiperda Sf21 cells, via baculovirus infection, produced an insoluble protein, not successful; Phaseolus vulgaris [Martin 1997]
- in vitro transcription and translation, posttranslational processing by bean endosperm extract; Phaseolus vulgaris [Martin 1997]
- ZOX1 gene, DNA sequence determination and analysis; Phaseolus vulgaris [Martin 1999]

Purification:
- partial; Phaseolus vulgaris [Turner 1987]

References:
[Martin 2000] Martin, R.C.; Cloud, K.A.; Mok, M.C.; Mok, D.W.S. Substrate specificity and domain analyses of zeatin O-glycosyltransferases (2000), Plant Growth Regul., 32, 289-293.
[Turner 1987] Turner, J.E.; Mok, D.W.S.; Mok, M.C.; Shaw, G. Isolation and partial purification of an enzyme catalyzing the formation of O-xylosylzeatin in phaseolus vulgaris embryos (1987), Proc. Natl. Acad. Sci. USA, 84, 3714-3717.
[Martin 1993] Martin, R.C.; Mok, M.C.; Mok, D.W.S. Cytolocalization of zeatin O-xylosyltransferase in Phaseolus (1993), Proc. Natl. Acad. Sci. USA, 90, 953-957.
[Martin 1997] Martin, R.C.; Mok, M.C.; Mok, D.W.S. Protein processing and auxin response in transgenic tobacco harboring a putative cDNA of zeatin O-xylosyltransferase from Phaseolus vulgaris (1997), Plant J., 12, 305-312.
[Martin 1999] Martin, R.C.; Mok, M.C.; Mok, D.W.S. A gene encoding the cytokinin enzyme zeatin O-xylosyltransferase of Phaseolus vulgaris (1999), Plant Physiol., 120, 553-557.